EC 3.4.11, Aminopeptidases (SABIO-RK enzyme)
Class: Hydrolases > Acting on peptide bonds (peptide hydrolases) > Aminopeptidases

Reactions measured:
- H2O + alpha-Aminoisobutyryl-Gly-Gly <-> 2-Amino-2-methylpropanoate + Gly-Gly
- H2O + Gly-Ala-Ala <-> Glycine + Ala-Ala
- H2O + Gly-Gly-Gly <-> Glycine + Gly-Gly
- H2O + Tyr-Gly-Gly <-> Tyrosine + Gly-Gly
- H2O + Leu-Gly-Gly <-> Leucine + Gly-Gly
- H2O + Ala-Ala-Gly <-> L-Alanine + L-Alanylglycine
- H2O + Gly-Ala-Tyr <-> Glycine + Ala-Tyr
- H2O + Gly-Gly-Ala <-> Glycine + Gly-Ala
- H2O + Gly-Gly-Phe <-> Glycine + Gly-Phe
- H2O + Ala-Ala-Ala <-> Alanine + Ala-Ala
- H2O + Ala-Gly-Ala <-> Alanine + Gly-Ala
- H2O + Phe-Gly-Gly <-> Phenylalanine + Gly-Gly
- H2O + Ala-Gly-Gly <-> Alanine + Gly-Gly
- H2O + Gly-Ala-Gly <-> Glycine + L-Alanylglycine
- H2O + Ser-Gly-Gly <-> Serine + Gly-Gly
- H2O + Leu-4-methylcoumaryl-7-amide <-> L-Leucine + 7-Amino-4-methylcoumarin
- H2O + Met-4-methylcoumaryl-7-amide <-> L-Methionine + 7-Amino-4-methylcoumarin
- H2O + Lys-4-methylcoumaryl-7-amide <-> L-Lysine + 7-Amino-4-methylcoumarin
- H2O + L-Cysteinylglycine <-> Glycine + L-Cysteine
- H2O + L-Leucinyl-p-nitroanilide <-> L-Leucine + 4-Nitroaniline
- H2O + L-Leucyl-beta-naphthylamide <-> L-Leucine + 2-Naphthylamine
- H2O + N-Succinyl-Ala-Ala-Ala-Pro-Phe-p-nitroanilide <-> 4-Nitroaniline + N-Succinyl-Ala-Ala-Ala-Pro-Phe
- H2O + L-Pyroglutamyl-Pro-Arg-p-nitroanilide <-> 4-Nitroaniline + L-Pyroglutamyl-Pro-Arg
- H2O + N-Succinyl-Ala-Ala-Ala-p-nitroanilide <-> 4-Nitroaniline + N-Succinyl-Ala-Ala-Ala
- H2O + Phe-Arg-methylcoumarine amide <-> Phe-Arg + 7-Amino-4-methylcoumarin
- H2O + Succinyl-Leu-Leu-Val-Tyr-methylcoumarine amide <-> Succinyl-Leu-Leu-Val-Tyr + 7-Amino-4-methylcoumarin
- H2O + Leu-p-nitroanilide <-> 4-Nitroaniline + Leucine
- H2O + Lys-p-nitroanilide <-> 4-Nitroaniline + Lysine
- H2O + Ala-p-nitroanilide <-> Alanine + 4-Nitroaniline
- H2O + Glu-p-nitroanilide <-> Glutamate + 4-Nitroaniline
- H2O + Val-p-nitroanilide <-> 4-Nitroaniline + Valine
- H2O + Prolyl-p-nitroanilide <-> 4-Nitroaniline + Proline
- H2O + Ile-p-nitroanilide <-> 4-Nitroaniline + Isoleucine
- H2O + 7-Methoxycoumarin-4-acetyl-Gly-Lys-Pro-Ile-Leu-Phe-Phe-Arg-Leu-Lys(DNP)-D-Arg-amide <-> 7-Methoxycoumarin-4-acetic acid + Gly-Lys-Pro-Ile-Leu-Phe-Phe-Arg-Leu-Lys(DNP)-D-Arg-amide
- H2O + Arg-4-methylcoumaryl-7-amide <-> L-Arginine + 7-Amino-4-methylcoumarin